SREK1IP1 (Homo sapiens): relations recorded in Comparative Toxicogenomics Database
Gene-to-gene relations here were derived automatically, often by joining two papers through a shared chemical. They need not mean that one gene acts on the other.

SREK1IP1 has its expression controlled by NOG [PMID 27188386].
SREK1IP1 is affected by 17beta-estradiol [PMID 22574217]; Gold [PMID 25523186]; aflatoxin B1 [PMID 27153756]; all-trans-retinoic acid [PMID 21934132]; amiodarone [PMID 19774075]; butanal [PMID 26079696]; caffeine [PMID 35688186]; calcitriol [PMID 16002434]; copper(II) sulfate [PMID 19549813]; cyclosporin A [PMID 25562108]; dicrotophos [PMID 28302478]; disodium selenite [PMID 18175754]; dorsomorphin [PMID 27188386]; entinostat [PMID 26272509, 27188386]; formaldehyde [PMID 23649840]; methyl methanesulfonate [PMID 23649840]; phenylmercury acetate [PMID 26272509, 27188386]; sodium arsenite [PMID 22714537]; trichostatin A [PMID 26272509, 27188386]; valproic acid [PMID 23179753, 25192806, 25979313, 26272509, 27188386, 28001369].